Complex: PDE6A-PDE6B-PDE6D complex
Organism: Bos taurus
Source: CORUM 5.0

Subunits:
1. PDE6A
2. PDE6B
3. PDE6D